A KEGG reference pathway (all organisms)

Compounds:
- Progesterone (C00410)
- Estrone (C00468)
- Testosterone (C00535)
- Estradiol-17beta (C00951)
- Estriol (C05141)

The pathway described above: Progesterone, androgen and estrogen receptor agonists/antagonists
KEGG reference pathway map07226
Class: Pathway map

References:
- Yamakawa K. et al. [Medicinal Chemistry (5th ed)] (In Japanase) Kodansha Scientific
- Tanaka C. and Kato R. (eds). [New pharmacology (revision 5th ed)] (In Japanese) Nankodo
